Pathway figure: Target-Based Small Molecule Drug Discovery for Colorectal Cancer: A Review of Molecular Pathways and In Silico Studies
Paper: Target-Based Small Molecule Drug Discovery for Colorectal Cancer: A Review of Molecular Pathways and In Silico Studies. Said Moshawih, et al. Biomolecules. 2022 Jul;12(7):878. PMC9312989, F3
Possible Homo sapiens genes, matched automatically to the figure's text: SFRP1, SFRP2, RNF43, MYC, SFRP4, SFRP5, GSK3B, APC, WIF1, TCF7L1, CTNNB1, TCF7, LRP5, LRP6, TCF7L2, AXIN1, AMER1, TLE1, TLE3, DKK1, DKK3, TLE2, TLE4, DKK2, DKK4

Caption: The genetic pathways and frequencies of mutations collected from 13 studies and 4535 samples in the cBioportal platform that results in deregulation in Wnt signaling pathway, leading to the cell phenotypic modification. The dotted arrow illustrates induction. CTNNB1: Catenin Beta 1, TCF7: Transcription Factor 7, DKK: Dickkopf WNT Signaling Pathway Inhibitor, LRP: LDL Receptor Related Protein, SFRP: Secreted Frizzled Related Protein. The percentage under each gene represents the percent of mutated/altered samples related to the profiled ones in those studies [,,,,,,,,].
